Proposed mechanisms by which miR-34a regulates mesangial cell proliferation
miR-34a regulates mesangial cell proliferation via the PDGFR-β/Ras-MAPK signaling pathway. Dapeng Chen, et al. Cell Mol Life Sci. 2014;71(20):4027-4042. PMC4175047, F9

Candidate Homo sapiens genes, from OCR of the figure and alias matching: PDGFRB, CCND1, CDK6, CDK4, CDK2
